Organism: Homo sapiens
Location: Nucleus; Peripheral membrane protein; Peripheral membrane protein; Endoplasmic reticulum membrane; Nucleus membrane
General function: Involved in calcium ion binding
Specific function: Calcium-binding protein required for T-cell receptor-, Fas-, and glucocorticoid-induced cell death. May mediate Ca(2+)- regulated signals along the death pathway. Calcium-dependent adapter necessary for the association between PDCD6IP and TSG101
Domains: efhand (PF00036)

## Associated metabolites
Calcium

## Gene Ontology
Function: ion binding; cation binding; metal ion binding; binding; calcium ion binding

## References
PMID 14702039, PMID 15489334, PMID 16959974, PMID 18256029, PMID 11883939, PMID 16957052, PMID 19520058, PMID 18940611, PMID 11278427, PMID 11883899, PMID 17045351

Protein: Programmed cell death protein 6 (gene PDCD6, UniProt O75340, HMDBP07937, locus 5p15.33); also called Apoptosis-linked gene 2 protein, Probable calcium-binding protein ALG-2